EC 1.18.6.1: nitrogenase (BRENDA) (part 2 of 8)
Reaction: 8 reduced ferredoxin + 8 H+ + N2 + 16 ATP + 16 H2O = 8 oxidized ferredoxin + H2 + 2 NH3 + 16 ADP + 16 phosphate

Reaction and mechanism:
- 4 reduced ferredoxin + 8 H+ + N2 + 16 ATP + 16 H2O = 4 oxidized ferredoxin + H2 + 2 NH3 + 16 ADP + 16 phosphate (Fe protein and MoFe protein are assumed to associate and dissociate to transfer a single electron to the substrates); Azotobacter vinelandii [Duyvis 1998]
- 4 reduced ferredoxin + 8 H+ + N2 + 16 ATP + 16 H2O = 4 oxidized ferredoxin + H2 + 2 NH3 + 16 ADP + 16 phosphate (MgATP/MgADP-dependent electron and proton transfer kinetics); Azotobacter vinelandii [Duyvis 1994]
- 4 reduced ferredoxin + 8 H+ + N2 + 16 ATP + 16 H2O = 4 oxidized ferredoxin + H2 + 2 NH3 + 16 ADP + 16 phosphate (NO2- reduction by nitrogenase begins with the generation of NO2H bound to a state in which the active-site FeMo-cofactor (M) has accumulated two [e-/H+] (E2), stored as a (bridging) hydride and proton. Proton transfer to NO2H and H2O loss leaves M-[NO+], transfer of the E2 hydride to the [NO+] directly to form HNO bound to FeMo-cofactor is one of two alternative means for avoiding formation of a terminal M-[NO] thermodynamic sink. Mechanism for N2 reduction, detailed overview. NO2- reduction by nitrogenase begins with the generation of NO2H bound to E2, E2 has accumulated two [e-/H+], stored in the form of a hydride bridging between two Fe atoms and a proton bound to sulfur. Transfer of the E2 proton to the -OH of NO2H followed by loss of H2O formally leaves M-[NO+]. Nitrogenase is able to transfer the E2 hydride to [NO+], directly forming HNO bound to FeMo-cofactor at its resting-state redox level and totally avoiding formation of an M-[NO] sink); Azotobacter vinelandii [Shaw 2014]
- 4 reduced ferredoxin + 8 H+ + N2 + 16 ATP + 16 H2O = 4 oxidized ferredoxin + H2 + 2 NH3 + 16 ADP + 16 phosphate (SEPR1 intermediate formed during turnover of the nitrogenase alpha-195Gln MoFe protein with C2H2 in H2O buffers, is a product complex with C2H4 bound as a ferracycle to a single Fe of the FeMo-cofactor active site. CO bridges two Fe of lo-Co, while the C2H4 of SEPR1 binds to one of these. Correlation with Lowe-Thorneley En kinetic state); Azotobacter vinelandii [Lee 2005]
- 4 reduced ferredoxin + 8 H+ + N2 + 16 ATP + 16 H2O = 4 oxidized ferredoxin + H2 + 2 NH3 + 16 ADP + 16 phosphate (active site is located on the MoFe cofactor involving residues alphaR96, alphaG69, alphaV70, and alphaH195); Azotobacter vinelandii [Benton 2003]
- 4 reduced ferredoxin + 8 H+ + N2 + 16 ATP + 16 H2O = 4 oxidized ferredoxin + H2 + 2 NH3 + 16 ADP + 16 phosphate (active site location); Azotobacter vinelandii [Barney 2004]
- 4 reduced ferredoxin + 8 H+ + N2 + 16 ATP + 16 H2O = 4 oxidized ferredoxin + H2 + 2 NH3 + 16 ADP + 16 phosphate (catalytic mechanism); Rhodobacter capsulatus, Klebsiella pneumoniae, Clostridium pasteurianum, Azotobacter vinelandii, Rhodospirillum rubrum, Allochromatium vinosum, Bradyrhizobium japonicum, Paenibacillus polymyxa, Bradyrhizobium lupini, Anabaena cylindrica, Azotobacter chroococcum, Corynebacterium flavescens, Chromatium sp., Rhizobium sp. [Vignais 1985, Winter 1976, Mortenson 1979, Shah 1984, Palmer 1975, Zumft 1975]
- 4 reduced ferredoxin + 8 H+ + N2 + 16 ATP + 16 H2O = 4 oxidized ferredoxin + H2 + 2 NH3 + 16 ADP + 16 phosphate (enzyme complex dissociation and association kinetics); Azotobacter vinelandii [Duyvis 1998]
- 4 reduced ferredoxin + 8 H+ + N2 + 16 ATP + 16 H2O = 4 oxidized ferredoxin + H2 + 2 NH3 + 16 ADP + 16 phosphate (enzyme is composed of 2 metalloproteins: component I MoFe protein and component II Fe protein); Cereibacter sphaeroides, Klebsiella pneumoniae, Clostridium pasteurianum, Azotobacter vinelandii, Paenibacillus polymyxa, Rhodospirillum rubrum, Chromatium sp., Rhizobium sp., Rhizobium leguminosarum, Rhodopseudomonas sp., Desulfovibrio sp., Anabaena sp., Anabaena cylindrica, Frankia sp., Leptolyngbya boryana, Azotobacter sp., Chlorobium sp., Azospirillum sp., Gloeothece sp., Rhodobacter capsulatus, Allochromatium vinosum, Bradyrhizobium japonicum, Bradyrhizobium lupini, Azotobacter chroococcum, Corynebacterium flavescens, Escherichia coli, Desulfovibrio desulfuricans, Gloeocapsa sp., Ornithopus sativus, Trichormus variabilis, Cyanobacterium sp., Beggiatoa alba, Nitrospirillum amazonense, Azospirillum brasilense, Oscillatoria sp., Xanthobacter autotrophicus [Haaker 1987, Duyvis 1998, Kavanagh 1992, Vignais 1985, Eady 1980, Winter 1976, Eady 1974, Mortenson 1979, Shah 1984, Houchins 1984, Palmer 1975, Pau 1989a, Fuhrmann 1982, Hirschberg 1985, Weininger 1982, Burns 1972, Pau 1989b, Morningstar 1987, Shah 1986, Bulen 1972, Mortenson 1972, Polman 1988, Song 1985, Kush 1985, Burgess 1980]
- 4 reduced ferredoxin + 8 H+ + N2 + 16 ATP + 16 H2O = 4 oxidized ferredoxin + H2 + 2 NH3 + 16 ADP + 16 phosphate (enzyme is composed of 2 metalloproteins: component I MoFe protein and component II Fe protein); further papers [Tso 1974, Whitting 1974, Oelze 1988, Yates 1975, Berndt 1978, Emerich 1978, Hallenbeck 1979, Hallenbeck 1982, Zumft 1975, Duyvis 1994, Siemann 2002, Rasche 1997, Christiansen 1998, Erickson 1999, Fisher 2000, Bursey 1998, Dilworth 1998, Kim 1994, Johnson 1996, Kim 1995]
- 4 reduced ferredoxin + 8 H+ + N2 + 16 ATP + 16 H2O = 4 oxidized ferredoxin + H2 + 2 NH3 + 16 ADP + 16 phosphate (first introduction of H at the NFe7MoS9(homocitrate) active site is via a water chain terminating at water 679 to S3B of the my3-S atoms of the active site. Discussion of subsequent movement of the H atoms around the NFe7MoS9(homocitrate) preparatory to the binding and hydrogenation of N2 and other substrates. S2B has a modulatory function and is not an H-entry site); Azotobacter vinelandii [Dance 2005]
- 4 reduced ferredoxin + 8 H+ + N2 + 16 ATP + 16 H2O = 4 oxidized ferredoxin + H2 + 2 NH3 + 16 ADP + 16 phosphate (iron-only enzyme is composed of 2 components: FeFe protein and Fe protein); Rhodobacter capsulatus [Schneider 1997, Siemann 2002]
- 4 reduced ferredoxin + 8 H+ + N2 + 16 ATP + 16 H2O = 4 oxidized ferredoxin + H2 + 2 NH3 + 16 ADP + 16 phosphate (mechanism, Fe protein cycle); Azotobacter vinelandii [Duyvis 1998]
- 4 reduced ferredoxin + 8 H+ + N2 + 16 ATP + 16 H2O = 4 oxidized ferredoxin + H2 + 2 NH3 + 16 ADP + 16 phosphate (overall catalytic mechanism, overview, structures of active site metal clusters, interactions of substrate and active site, active site relevant residues are Arg96, Val70, Gly69, and His195, substrate binding mechanism of complex components, mechanism of MgATP hydrolysis and electron transfer, overview); Azotobacter vinelandii [Igarashi 2003]
- 4 reduced ferredoxin + 8 H+ + N2 + 16 ATP + 16 H2O = 4 oxidized ferredoxin + H2 + 2 NH3 + 16 ADP + 16 phosphate (reaction mechanism, determination of reaction intermediates, two-step relaxation of the nitrogenase H+/H+ intermediate during step-annealing,both steps show large solvent kinetic isotope effects, step A is the catalytically central state that is activated for N2 binding by the accumulation of 4 electrons, and step B accumulates 2 electrons, overview); Azotobacter vinelandii [Curatti 2007]
- 4 reduced ferredoxin + 8 H+ + N2 + 16 ATP + 16 H2O = 4 oxidized ferredoxin + H2 + 2 NH3 + 16 ADP + 16 phosphate (reaction mechanism, overview); Methanococcus maripaludis [Dodsworth 2007]
- 4 reduced ferredoxin + 8 H+ + N2 + 16 ATP + 16 H2O = 4 oxidized ferredoxin + H2 + 2 NH3 + 16 ADP + 16 phosphate (schematic electron flow from Fe protein to substrate via MoFe protein and MoFe protein-cofactor); Azotobacter vinelandii [Christiansen 1998]
- 4 reduced ferredoxin + 8 H+ + N2 + 16 ATP + 16 H2O = 4 oxidized ferredoxin + H2 + 2 NH3 + 16 ADP + 16 phosphate (schematic mechanism); Azotobacter vinelandii, Azotobacter chroococcum, Klebsiella pneumoniae, Azospirillum brasilense, Rhizobium sp., Trichormus variabilis, Anabaena sp., Frankia sp., Azotobacter sp., Oscillatoria sp., Gloeothece sp., Clostridium pasteurianum, Chromatium sp. [Pau 1989a, Oelze 1988, Zumft 1975]
- 4 reduced ferredoxin + 8 H+ + N2 + 16 ATP + 16 H2O = 4 oxidized ferredoxin + H2 + 2 NH3 + 16 ADP + 16 phosphate (structure of V-containing enzyme form); Azotobacter vinelandii [Pau 1989a]
- 4 reduced ferredoxin + 8 H+ + N2 + 16 ATP + 16 H2O = 4 oxidized ferredoxin + H2 + 2 NH3 + 16 ADP + 16 phosphate (the active site is located on the MoFe protein, active site structure and substrate binding mechanism); Klebsiella pneumoniae [Cui 2003]
- 4 reduced ferredoxin + 8 H+ + N2 + 16 ATP + 16 H2O = 4 oxidized ferredoxin + H2 + 2 NH3 + 16 ADP + 16 phosphate (theoretical investigation of the binding of N2 to the Fe7MoS9N(homocitrate)(cysteine)(histidine) active site, calculation of reaction profiles and activation energies for the association and dissociation of N2. An endo-ny1-N2 coordination at Fe6 is most probable); Azotobacter vinelandii [Dance 2007]
- 4 reduced ferredoxin + 8 H+ + N2 + 16 ATP + 16 H2O = 4 oxidized ferredoxin + H2 + 2 NH3 + 16 ADP + 16 phosphate (theoretical mechanisms of substrate binding to molybdenum or iron in the FeMo cofactor, modeling); Azotobacter vinelandii [Seefeldt 2004]
- 8 reduced ferredoxin + 8 H+ + N2 + 16 ATP + 16 H2O = 8 oxidized ferredoxin + H2 + 2 NH3 + 16 ADP + 16 phosphate (C2H2 inhibition mechanism, structure model); Azotobacter vinelandii [Christiansen 2000]
- 8 reduced ferredoxin + 8 H+ + N2 + 16 ATP + 16 H2O = 8 oxidized ferredoxin + H2 + 2 NH3 + 16 ADP + 16 phosphate (enzyme is composed of 2 metalloproteins: component I MoFe protein and component II Fe protein); Azotobacter vinelandii [Christiansen 2000]
- 8 reduced ferredoxin + 8 H+ + N2 + 16 ATP + 16 H2O = 8 oxidized ferredoxin + H2 + 2 NH3 + 16 ADP + 16 phosphate (structure of V-containing enzyme form); Azotobacter vinelandii [Blanchard 1996]

Natural substrates and products:
- both nifI1 and nifI2 are required for regulation in vivo; Methanococcus maripaludis [Dodsworth 2007]
- enzyme activity causes acetylene production; Mesorhizobium loti [Thapanapongworakul 2010]
- gene nifX and the contigous gene orf1 are essential for maximum nitrogen fixation under iron limitation and are probably involved in synthesis of nitrogenase iron or iron-molybdenum clusters; Herbaspirillum seropedicae [Klassen 2003]
- in the draft mechanism model, H2 is produced by reductive elimination of the two bridging hydrides of a four-electron reduced intermediate during N2 binding. This process releases H2, yielding N2 bound to FeMo-cofactor that is doubly reduced relative to the resting redox level, and thereby is activated to promptly generate bound diazene. This mechanism predicts that during turnover under D2/N2, the reverse reaction of D2 with the N2-bound product of reductive elimination would generate a dideutero-four-electron reduced intermediate, which can relax with loss of HD to the state designated two-electron reduced intermediate, with a single deuteride bridge. The predicted two-electron reduced intermediate(D) and four-electron reduced intermediate(2D) states are established by intercepting them with the nonphysiological substrate acetylene to generate deuterated ethylenes. That gaseous H2/D2 can reduce a substrate other than H+ with N2 as a cocatalyst confirms the essential mechanistic role for H2 formation, and hence a limiting stoichiometry for biological nitrogen fixation of eight electrons/protons; Azotobacter vinelandii, Azotobacter vinelandii DJ1260 [Yang 2013]
- influence of carbon and nitrogen sources on enzyme activity, amino acids in the apoplastic and symplastic sap of sugarcane stems might have a regulatiry role on growth and nitrogenase activity during symbiotic association, overview; Gluconacetobacter diazotrophicus, Gluconacetobacter diazotrophicus PAL 5 [Tejera 2004]
- nitrite and hydroxylamine are nitrogenase substrates. The proposed NO2- reduction intermediate hydroxylamine (NH2OH) is a nitrogenase substrate, reduction intermediates can be trapped, cf. EC 1.7.2.2; Azotobacter vinelandii [Shaw 2014]
- nitrogenase catalyzes the biological reduction of N2 to ammonia as well as the two-electron reduction of the nonphysiological alkyne substrate, alkyne substrate interaction within the nitrogenase MoFe protein, overview, the addition of neither 2-butyne-1-ol nor 2-butyne-1,4-diol to the growth medium has any effect on the capacity of wild-type Azotobacter vinelandii to sustain diazotrophic growth; Azotobacter vinelandii, Azotobacter vinelandii DJ995 [Dos Santos 2007]
- nitrogenase catalyzes the nucleotide-dependent conversion of dinitrogen to ammonia at the iron-molybdenum cofactor center of its molybdenum-iron protein component. Mo and homocitrate can be loaded onto the Fe protein upon ATP hydrolysis. Mo may enter the Fe protein by attaching to the position that corresponds to the gamma-phosphate of ATP following the hydrolysis of ATP. Subsequently, the loaded Fe protein can deliver Mo and homocitrate to the NifEN-associated precursor and transform the precursor into a fully matured iron-molybdenum cofactor; Azotobacter vinelandii [Hu 2010]
- the activity of the enzyme complex is regulated by specific interactions, inducing conformational changes, between the complex components, overview; Azotobacter vinelandii [Igarashi 2003]
- 2 reduced ferredoxin + 2 H+ + acetylene + 2 ATP + 2 H2O -> 2 oxidized ferredoxin + ethylene + 2 ADP + 2 phosphate; Anabaena cylindrica, Azotobacter vinelandii [Hallenbeck 1979, Christiansen 2000]
- 8 reduced ferredoxin + 8 H+ + N2 + 16 ATP + 16 H2O -> 8 oxidized ferredoxin + H2 + 2 NH3 + 16 ADP + 16 phosphate; Azospirillum sp., Azotobacter vinelandii, Klebsiella pneumoniae, Rhodobacter capsulatus, Clostridium pasteurianum, Rhodospirillum rubrum, Allochromatium vinosum, Bradyrhizobium japonicum, Paenibacillus polymyxa, Bradyrhizobium lupini, Azotobacter chroococcum, Anabaena cylindrica, Corynebacterium flavescens, Escherichia coli, Rhizobium sp., Desulfovibrio desulfuricans, Leptolyngbya boryana, Gloeocapsa sp., Ornithopus sativus, Escherichia coli C-M 74, Corynebacterium flavescens 301, Trichormus variabilis, Beggiatoa alba, Beggiatoa alba B18LD, Nitrospirillum amazonense, Nitrospirillum amazonense Y1, Azospirillum brasilense, Anabaena sp., Frankia sp., Azotobacter sp., Oscillatoria sp., Gloeothece sp., Xanthobacter autotrophicus, Chromatium sp., Rhodobacter capsulatus B10S, Azotobacter vinelandii OP, Paenibacillus polymyxa WLY78 [Haaker 1987, Duyvis 1998, Kavanagh 1992, Vignais 1985, Eady 1980, Winter 1976, Eady 1974, Mortenson 1979, Shah 1984, Houchins 1984, Palmer 1975, Pau 1989a, Fuhrmann 1982, Hirschberg 1985, Weininger 1982, Burns 1972, Pau 1989b, Morningstar 1987, Shah 1986, Bulen 1972, Mortenson 1972, Polman 1988, Song 1985, Kush 1985, Burgess 1980]
- 8 reduced ferredoxin + 8 H+ + N2 + 16 ATP + 16 H2O -> 8 oxidized ferredoxin + H2 + 2 NH3 + 16 ADP + 16 phosphate; further papers [Tso 1974, Whitting 1974, Oelze 1988, Yates 1975, Berndt 1978, Emerich 1978, Hallenbeck 1979, Hallenbeck 1982, Zumft 1975, Duyvis 1994, Schneider 1997, Siemann 2002, Rasche 1997, Christiansen 1998, Erickson 1999, Fisher 2000, Bursey 1998, Christiansen 2000, Dilworth 1998, Johnson 1996, Liu 2019]
- 8 reduced ferredoxin + 8 H+ + N2 + 16 ATP + 16 H2O -> 8 oxidized ferredoxin + H2 + 2 NH3 + 16 ADP + 16 phosphate (biological N2 fixation); Cereibacter sphaeroides, Klebsiella pneumoniae, Clostridium pasteurianum, Azotobacter vinelandii, Paenibacillus polymyxa, Rhodospirillum rubrum, Chromatium sp., Rhizobium sp., Rhizobium leguminosarum, Rhodopseudomonas sp., Desulfovibrio sp., Anabaena sp., Anabaena cylindrica, Frankia sp., Leptolyngbya boryana, Azotobacter sp., Chlorobium sp., Gloeothece sp., Rhizobium sp. ORS 571, Cyanobacterium sp., Azotobacter chroococcum [Haaker 1987, Houchins 1984, Kim 1994, Blanchard 1996]
- 8 reduced ferredoxin + 8 H+ + N2 + 16 ATP + 16 H2O -> 8 oxidized ferredoxin + H2 + 2 NH3 + 16 ADP + 16 phosphate (ferredoxin is the immediate electron carrier to nitrogenase in all nitrogen-fixing organisms with the exception of Klebsiella pneumoniae, and possibly Azotobacter species, where only flavodoxin is effective in coupling electron flow to nitrogenase); Cereibacter sphaeroides, Clostridium pasteurianum, Paenibacillus polymyxa, Rhodospirillum rubrum, Chromatium sp., Rhizobium sp., Rhizobium leguminosarum, Rhodopseudomonas sp., Desulfovibrio sp., Anabaena sp., Anabaena cylindrica, Frankia sp., Leptolyngbya boryana, Chlorobium sp., Gloeothece sp., Rhizobium sp. ORS 571 [Haaker 1987]
- 8 reduced ferredoxin + 8 H+ + N2 + 16 ATP + 16 H2O -> 8 oxidized ferredoxin + H2 + 2 NH3 + 16 ADP + 16 phosphate (ferredoxin normally functions as immediate electron donor to nitrogenase, during iron starvation it is replaced by flavodoxin); Cyanobacterium sp. [Houchins 1984]
- 8 reduced ferredoxin + 8 H+ + N2 + 16 ATP + 16 H2O -> 8 oxidized ferredoxin + H2 + 2 NH3 + 16 ADP + 16 phosphate (overall reaction); Azotobacter vinelandii [Shaw 2014]
- 8 reduced ferredoxin + 8 H+ + N2 + 16 ATP + 16 H2O -> 8 oxidized ferredoxin + H2 + 2 NH3 + 16 ADP + 16 phosphate (regulation); Cyanobacterium sp. [Houchins 1984]
- hydrazine + reduced ferredoxin -> 2 NH3 + oxidized ferredoxin; Azotobacter vinelandii [Shaw 2014]
- hydroxylamine + reduced ferredoxin -> NH3 + H2O + oxidized ferredoxin; Azotobacter vinelandii [Shaw 2014]
- N2 + 10 H+ + 8 e- + 16 ATP -> 2 NH4+ + H2 + 16 ADP + 16 phosphate; Clostridium pasteurianum, Azotobacter vinelandii [Morrison 2017]
- N2 + 4 reduced ferredoxin -> hydrazine + 4 oxidized ferredoxin; Azotobacter vinelandii [Shaw 2014]
- N2 + 8 e- + 16 ATP + 8 H+ -> 2 NH3 + H2 + 16 ADP + 16 phosphate (the enzyme is responsible for biological nitrogen fixation, the conversion of atmospheric N2 to NH3); Azotobacter vinelandii [Curatti 2007]
- N2 + 8 e- + 8 H+ + 16 ATP => 2 NH3 + H2 + 16 ADP + 16 phosphate; Azotobacter vinelandii [Roth 2010]
- nitrite + 4 reduced ferredoxin + 5 H+ -> hydroxylamine + H2O + 4 oxidized ferredoxin; Azotobacter vinelandii [Shaw 2014]
- nitrite + H+ + ATP + reduced ferredoxin -> NH3 + 2 H2O + 12 ADP + 12 phosphate + oxidized ferredoxin (overall reaction); Azotobacter vinelandii [Shaw 2014]
- reduced ferredoxin + H+ + N2 + ATP + H2O -> oxidized ferredoxin + H2 + NH3 + ADP + phosphate; Methanococcus maripaludis, Azotobacter vinelandii, Klebsiella oxytoca, Lacrimispora aerotolerans, Stenotrophomonas sp. gx-44, Dysgonomonas capnocytophagoides, Fischerella sp. [Dodsworth 2007, Spatzal 2015, McDonald 2015, Scott 2014, Stal 2017]
- reduced ferredoxin + H+ + N2 + ATP + H2O => oxidized ferredoxin + H2 + NH3 + ADP + phosphate; Azotobacter vinelandii, Azotobacter vinelandii DJ1310, Herbaspirillum seropedicae, Klebsiella pneumoniae, Klebsiella pneumoniae M5a1 [Benton 2003, Klassen 2003, Cui 2003, Barney 2004]
- reduced ferredoxin + H+ + N2 + ATP + H2O => oxidized ferredoxin + H2 + NH3 + ADP + phosphate (biological nitrogen fixation); Azotobacter vinelandii, Gluconacetobacter diazotrophicus, Gluconacetobacter diazotrophicus PAL 5 [Seefeldt 2004, Tejera 2004]
- reduced ferredoxin + H+ + N2 + ATP + H2O => oxidized ferredoxin + H2 + NH3 + ADP + phosphate (enzyme complex is responsible for the majority of biological nitrogen fixation); Azotobacter vinelandii [Igarashi 2003]
- reduced ferredoxin + H+ + N2 + ATP + H2O => oxidized ferredoxin + H2 + NH3 + ADP + phosphate (reduction of atmospheric dinitrogen to ammonium); Bradyrhizobium japonicum [Karr 2003]
- reduced ferredoxin + H+ + N2 + ATP -> oxidized ferredoxin + H2 + NH3 + ADP + phosphate; Klebsiella pneumoniae [Petersen 2008a, Petersen 2008b]

References:
[Haaker 1987] Haaker, H.; Klugkist, J. The bioenergetics of electron transport to nitrogenase (1987), FEMS Microbiol. Rev., 46, 57-71.
[Duyvis 1998] Duyvis, M.G.; Wassink, H.; Haaker, H. Nitrogenase of Azotobacter vinelandii: kinetic analysis of the Fe protein redox cycle (1998), Biochemistry, 37, 17345-17354.
[Kavanagh 1992] Kavanagh, E.P.; Hill, S. Oxygen inhibition of nitrogenase activity in Klebsiella pneumoniae (1992), J. Gen. Microbiol., 139, 1307-1314.
[Vignais 1985] Vignais, P.M.; Colbeau, A.; Willison, J.C.; Jouanneau, Y. Hydrogenase, nitrogenase, and hydrogen metabolism in the photosynthetic bacteria (1985), Adv. Microb. Physiol., 26, 155-234.
[Eady 1980] Eady, R.R. Isolation and characterization of various nitrogenases (1980), Methods Enzymol., 69, 753-778.
[Winter 1976] Winter, H.C.; Burris, R.H. Nitrogenase (1976), Annu. Rev. Biochem., 45, 409-426.
[Eady 1974] Eady, R.R.; Postgate, J.R. Nitrogenase (1974), Nature, 249, 805-810.
[Mortenson 1979] Mortenson, L.E.; Thorneley, R.N.F. Structure and function of nitrogenase (1979), Annu. Rev. Biochem., 48, 387-418.
[Shah 1984] Shah, V.K.; Ugalde, R.A.; Imperial, J.; Brill, W.J. Molybdenum in nitrogenase (1984), Annu. Rev. Biochem., 53, 231-257.
[Houchins 1984] Houchins, J.P. The physiology and biochemistry of hydrogen metabolism in cyanobacteria (1984), Biochim. Biophys. Acta, 768, 227-255.
[Palmer 1975] Palmer, G. Iron-sulfur proteins (1975), The Enzymes, 3rd Ed. (Boyer, P. D. , ed. ), 12, 1-56.
[Pau 1989a] Pau, R.N. Nitrogenases without molybdenum (1989), Trends Biochem. Sci., 14, 183-186.
[Fuhrmann 1982] Fuhrmann, M.; Hennecke, H. Coding properties of cloned nitrogenase structural genes from Rhizobium japonicum (1982), Mol. Gen. Genet., 187, 419-425.
[Hirschberg 1985] Hirschberg, R.; Samson, S.M.; Kimmel, B.E.; Page, K.A.; Collins, J.J.; Myers, J.A.; Yarbrough, L.R. Cloning and characterization of nitrogenase genes from Anabaena variabilis (1985), J. Biotechnol., 2, 23-37.
[Weininger 1982] Weininger, M.S.; Mortenson, L.E. Crystallographic properties of the MoFe proteins of nitrogenase from Clostridium pasteurianum and Azotobacter vinelandii (1982), Proc. Natl. Acad. Sci. USA, 79, 379-380.
[Burns 1972] Burns, R.C.; Hardy, R.W.F. Purification of nitrogenase and crystallization of its Mo-Fe protein (1972), Methods Enzymol., 24, 480-496.
[Pau 1989b] Pau, R.N.; Mitchenall, L.A.; Robson, R.L. Genetic evidence for an Azotobacter vinelandii nitrogenase lacking molybdenum and vanadium (1989), J. Bacteriol., 171, 124-129.
[Morningstar 1987] Morningstar, J.E.; Johnson, M.K.; Case, E.E.; Hales, B.J. Characterization of the metal clusters in the nitrogenase molybdenum-iron and vanadium-iron proteins of Azotobacter vinelandii using magnetic circular dichroism spectroscopy (1987), Biochemistry, 26, 1795-1800.
[Shah 1986] Shah, V.K. Isolation and characterization of nitrogenase from Klebsiella pneumoniae (1986), Methods Enzymol., 118, 511-519.
[Bulen 1972] Bulen, W.A.; LeComte, J.R. Nitrogenase complex and its components (1972), Methods Enzymol., 24B, 456-470.
[Mortenson 1972] Mortenson, L.E. Purification aof nitrogenase from Clostridium pasteurianum (1972), Methods Enzymol., 24B, 446-456.
[Polman 1988] Polman, J.K.; Larkin, J.M. Properties of in vivo nitrogenase activity in Beggiatoa alba (1988), Arch. Microbiol., 150, 126-130.
[Song 1985] Song, S.D.; Hartmann, A.; Burris, R.H. Purification and properties of the nitrogenase of Azospirillum amazonense (1985), J. Bacteriol., 164, 1271-1277.
[Kush 1985] Kush, A.; Elmerich, C.; Aubert, J.P. Nitrogenase of Sesbania Rhizobium strain ORS571: purification, properties, and 'switch-off' by ammonia (1985), J. Gen. Microbiol., 131, 1765-1777.
[Burgess 1980] Burgess, B.K.; Jacobs, D.B.; Stiefel, E.I. Large-scale purification of high activity Azotobacter vinelandii nitrogenase (1980), Biochim. Biophys. Acta, 614, 196-209.
[Tso 1974] Tso, M.Y.W. Some properties of the nitrogenase proteins from Clostridium pasteurianum. Molecular weight, subunit structure, isoelectric point and EPR spectra (1974), Arch. Microbiol., 99, 71-80.
[Whitting 1974] Whitting, M.J.; Dilworth, M.J. Legume root nodule nitrogenase. Purification, properties, and studies on its genetic control (1974), Biochim. Biophys. Acta, 371, 337-351.
[Oelze 1988] Oelze, J. Mechanismen zum Schutz der Sauerstoff-labilen Nitrogenase (1988), Forum Mikrobiol., 4, 116-126.
[Yates 1975] Yates, M.G.; Planque, K.; Eur. J. Biochem. 60, 467-476 (1975) Nitrogenase from Azotobacter chroococcum. Purification and properties of the component proteins
[Berndt 1978] Berndt, H.; Lowe, D.J.; Yates, M.G. The nitrogen-fixing system of Corynebacterium autotrophicum. Purification and properties of the nitrogenase components and two ferredoxins (1978), Eur. J. Biochem., 86, 133-142.
[Emerich 1978] Emerich, D.W.; Burris, R.H. Nitrogenase from Bacillus polymyxa. Purification and properties of the component proteins (1978), Biochim. Biophys. Acta, 536, 172-183.
[Hallenbeck 1979] Hallenbeck, P.C.; Kostel, P.J.; Benemann, J.R. Purification and properties of nitrogenase from the cyanobacterium, Anabaena cylindrica (1979), Eur. J. Biochem., 98, 275-284.
[Hallenbeck 1982] Hallenbeck, P.C.; Meyer, C.; Vignais, P.M. Nitrogenase from the photosynthetic bacterium Rhodopseudomonas capsulata: purification and molecular properties (1982), J. Bacteriol., 149, 708-717.
[Zumft 1975] Zumft, W.G.; Mortenson, L.E. The nitrogen-fixing complex of bacteria (1975), Biochim. Biophys. Acta, 416, 1-52.
[Duyvis 1994] Duyvis, M.G.; Wassink, H.; Haaker, H. Pre-steady-state MgATP-dependent proton production and electron transfer by nitrogenase from Azotobacter vinelandii (1994), Eur. J. Biochem., 225, 881-890.
[Schneider 1997] Schneider, K.; Gollan, U.; Drottboom, M.; Selsemeier-Voigt, S.; Muller, A. Comparative biochemical characterization of the iron-only nitrogenase and the molybdenum nitrogenase from Rhodobacter capsulatus (1997), Eur. J. Biochem., 244, 789-800.
[Siemann 2002] Siemann, S.; Schneider, K.; Drottboom, M.; Muller, A. The Fe-only nitrogenase and the Mo nitrogenase from Rhodobacter capsulatus: a comparative study on the redox properties of the metal clusters present in the dinitrogenase components (2002), Eur. J. Biochem., 269, 1650-1661.
[Rasche 1997] Rasche, M.E.; Seefeldt, L.C.; Biochemistry 36, 8574-8585 (1997) Reduction of thiocyanate, cyanate, and carbon disulfide by nitrogenase: kinetic characterization and EPR spectroscopic analysis
[Christiansen 1998] Christiansen, J.; Goodwin, P.J.; Lanzilotta, W.N.; Seefeldt, L.C.; Dean, D.R. Catalytic and biophysical properties of a nitrogenase Apo-MoFe protein produced by a nifB-deletion mutant of Azotobacter vinelandii (1998), Biochemistry, 37, 12611-12623.
[Erickson 1999] Erickson, J.A.; Nyborg, A.C.; Johnson, J.L.; Truscott, S.M.; Gunn, A.; Nordmeyer, F.R.; Watt, G.D. Enhanced efficiency of ATP hydrolysis during nitrogenase catalysis utilizing reductants That form the all-ferrous redox state of the Fe protein (1999), Biochemistry, 38, 14279-14285.
[Fisher 2000] Fisher, K.; Dilworth, M.J.; Kim, C.H.; Newton, W.E. Azotobacter vinelandii nitrogenases with substitutions in the FeMo-cofactor environment of the MoFe protein: effects of acetylene or ethylene on interactions with H+, HCN, and CN- (2000), Biochemistry, 39, 10855-10865.
[Bursey 1998] Bursey, E.H.; Burgess, B.K. Characterization of a variant iron protein of nitrogenase that is impaired in its ability to adopt the MgATP-induced conformational change (1998), J. Biol. Chem., 273, 16927-16934.
[Christiansen 2000] Christiansen, J.; Cash, V.L.; Seefeldt, L.C.; Dean, D.R. Isolation and characterization of an acetylene-resistant nitrogenase (2000), J. Biol. Chem., 275, 11459-11464.
[Dilworth 1998] Dilworth, M.J.; Fisher, K.; Kim, C.H.; Newton, W.E. Effects on substrate reduction of substitution of histidine-195 by glutamine in the alpha-subunit of the MoFe protein of Azotobacter vinelandii nitrogenase (1998), Biochemistry, 37, 17495-17505.
[Kim 1994] Kim, J.; Rees, D.C. Nitrogenase and biological nitrogen fixation (1994), Biochemistry, 33, 389-397.
[Johnson 1996] Johnson, J.L.; Tolley, A.M.; Erickson, J.A.; Watt, G.D. Steady-state kinetic studies of dithionite utilization, component protein interaction, and the formation of an oxidized iron protein intermediate during Azotobacter vinelandii nitrogenase catalysis (1996), Biochemistry, 35, 11336-11342.
[Blanchard 1996] Blanchard, C.Z.; Hales, B.J. Isolation of two forms of the nitrogenase VFe protein from Azotobacter vinelandii (1996), Biochemistry, 35, 472-478.
[Kim 1995] Kim, C.H.; Newton, W.E.; Dean, D.R. Role of the MoFe protein alpha-subunit histidine-195 residue in FeMo-cofactor binding and nitrogenase catalysis (1995), Biochemistry, 34, 2798-2808.
[Benton 2003] Benton, P.M.; Laryukhin, M.; Mayer, S.M.; Hoffman, B.M.; Dean, D.R.; Seefeldt, L.C. Localization of a substrate binding site on the FeMo-cofactor in nitrogenase: trapping propargyl alcohol with an alpha-70-substituted MoFe protein (2003), Biochemistry, 42, 9102-9109.
[Seefeldt 2004] Seefeldt, L.C.; Dance, I.G.; Dean, D.R. Substrate interactions with nitrogenase: Fe versus Mo (2004), Biochemistry, 43, 1401-1409.
[Tejera 2004] Tejera, N.A.; Ortega, E.; Rodes, R.; Lluch, C. Influence of carbon and nitrogen sources on growth, nitrogenase activity, and carbon metabolism of Gluconacetobacter diazotrophicus (2004), Can. J. Microbiol., 50, 745-750.
[Igarashi 2003] Igarashi, R.Y.; Seefeldt, L.C. Nitrogen fixation: the mechanism of the Mo-dependent nitrogenase (2003), Crit. Rev. Biochem. Mol. Biol., 38, 351-384.
[Klassen 2003] Klassen, G.; de Oliveira Pedrosa, F.; de Souza, E.M.; Yates, M.G.; Rigo, L.U. Nitrogenase activity of Herbaspirillum seropedicae grown under low iron levels requires the products of nifXorf1 genes (2003), FEMS Microbiol. Lett., 224, 255-259.
[Cui 2003] Cui, Z.; Dunford, A.J.; Durrant, M.C.; Henderson, R.A.; Smith, B.E. Binding sites of nitrogenase: kinetic and theoretical studies of cyanide binding to extracted FeMo-cofactor derivatives (2003), Inorg. Chem., 42, 6252-6264.
[Barney 2004] Barney, B.M.; Igarashi, R.Y.; Dos Santos, P.C.; Dean, D.R.; Seefeldt, L.C. Substrate interaction at an iron-sulfur face of the FeMo-cofactor during nitrogenase catalysis (2004), J. Biol. Chem., 279, 53621-53624.
[Karr 2003] Karr, D.B.; Oehrle, N.W.; Emerich, D.W. Recovery of nitrogenase from aerobically isolated soybean nodule bacteroids (2003), Plant Soil, 257, 27-33.
[Dance 2005] Dance, I. The hydrogen chemistry of the FeMo-co active site of nitrogenase (2005), J. Am. Chem. Soc., 127, 10925-10942.
[Lee 2005] Lee, H.I.; Sorlie, M.; Christiansen, J.; Yang, T.C.; Shao, J.; Dean, D.R.; Hales, B.J.; Hoffman, B.M. Electron inventory, kinetic assignment (E(n)), structure, and bonding of nitrogenase turnover intermediates with C2H2 and CO (2005), J. Am. Chem. Soc., 127, 15880-15890.
[Dance 2007] Dance, I. The mechanistically significant coordination chemistry of dinitrogen at FeMo-co, the catalytic site of nitrogenase (2007), J. Am. Chem. Soc., 129, 1076-1088.
[Dodsworth 2007] Dodsworth, J.A.; Leigh, J.A. NIFI1,2 inhibits nitrogenase by competing with Fe protein for binding to the MoFe protein (2007), Biochem. Biophys. Res. Commun., 364, 378-382.
[Petersen 2008a] Petersen, J.; Fisher, K.; Lowe, D.J. Structural basis for VO2+ inhibition of nitrogenase activity (A): 31P and 23Na interactions with the metal at the nucleotide binding site of the nitrogenase Fe protein identified by ENDOR spectroscopy (2008), J. Biol. Inorg. Chem., 13, 623-635.
[Petersen 2008b] Petersen, J.; Mitchell, C.J.; Fisher, K.; Lowe, D.J. Structural basis for VO(2+)-inhibition of nitrogenase activity: (B) pH-sensitive inner-sphere rearrangements in the 1H-environment of the metal coordination site of the nitrogenase Fe-protein identified by ENDOR spectroscopy (2008), J. Biol. Inorg. Chem., 13, 637-650.
[Dos Santos 2007] Dos Santos, P.C.; Mayer, S.M.; Barney, B.M.; Seefeldt, L.C.; Dean, D.R. Alkyne substrate interaction within the nitrogenase MoFe protein (2007), J. Inorg. Biochem., 101, 1642-1648.
[Curatti 2007] Curatti, L.; Hernandez, J.A.; Igarashi, R.Y.; Soboh, B.; Zhao, D.; Rubio, L.M. In vitro synthesis of the iron-molybdenum cofactor of nitrogenase from iron, sulfur, molybdenum, and homocitrate using purified proteins (2007), Proc. Natl. Acad. Sci. USA, 104, 17626-17631.
[Hu 2010] Hu, Y.; Fay, A.W.; Lee, C.C.; Wiig, J.A.; Ribbe, M.W. Dual functions of NifEN: insights into the evolution and mechanism of nitrogenase (2010), Dalton Trans., 39, 2964-2971.
[Roth 2010] Roth, L.E.; Nguyen, J.C.; Tezcan, F.A. ATP- and iron-protein-independent activation of nitrogenase catalysis by light (2010), J. Am. Chem. Soc., 132, 13672-13674.
[Thapanapongworakul 2010] Thapanapongworakul, N.; Nomura, M.; Shimoda, Y.; Sato, S.; Tabata, S.; Tajima, S. NAD+-malic enzyme affects nitrogenase activity of Mesorhizobium loti bacteroids in Lotus japonicus nodules (2010), Plant Biotechnol., 27, 31-316.
[Yang 2013] Yang, Z.Y.; Khadka, N.; Lukoyanov, D.; Hoffman, B.M.; Dean, D.R.; Seefeldt, L.C. On reversible H2 loss upon N2 binding to FeMo-cofactor of nitrogenase (2013), Proc. Natl. Acad. Sci. USA, 110, 16327-16332.
[Shaw 2014] Shaw, S.; Lukoyanov, D.; Danyal, K.; Dean, D.R.; Hoffman, B.M.; Seefeldt, L.C. Nitrite and hydroxylamine as nitrogenase substrates mechanistic implications for the pathway of N2 reduction (2014), J. Am. Chem. Soc., 136, 12776-12783 .
[Spatzal 2015] Spatzal, T.; Perez, K.A.; Howard, J.B.; Rees, D.C. Catalysis-dependent selenium incorporation and migration in the nitrogenase active site iron-molybdenum cofactor (2015), eLife, 4, e11620 .
[McDonald 2015] McDonald, R.; Zhang, F.; Watts, J.E.; Schreier, H.J. Nitrogenase diversity and activity in the gastrointestinal tract of the wood-eating catfish Panaque nigrolineatus (2015), ISME J., 9, 2712-2724 .
[Scott 2014] Scott, A.D.; Pelmenschikov, V.; Guo, Y.; Yan, L.; Wang, H.; George, S.J.; Dapper, C.H.; Newton, W.E.; Yoda, Y.; Tanaka, Y.; Cramer, S.P. Structural characterization of CO-inhibited Mo-nitrogenase by combined application of nuclear resonance vibrational spectroscopy, extended X-ray absorption fine structure, and density functional theory new insights into the effects of CO binding and the (2014), J. Am. Chem. Soc., 136, 15942-15954 .
[Morrison 2017] Morrison, C.N.; Spatzal, T.; Rees, D.C. Reversible protonated resting state of the nitrogenase active site (2017), J. Am. Chem. Soc., 139, 10856-10862 .
[Stal 2017] Stal, L.J.; Sci. Rep. 7, 5402 (2017) The effect of oxygen concentration and temperature on nitrogenase activity in the heterocystous cyanobacterium Fischerella sp.
[Liu 2019] Liu, X.; Zhao, X.; Li, X.; Chen, S. Suppression of hesA mutation on nitrogenase activity in Paenibacillus polymyxa WLY78 with the addition of high levels of molybdate or cystine (2019), PeerJ, 7, e6294.